Possible Homo sapiens genes, matched automatically to the figure's text: STAT3, IL6R, LEPR, MAPK3, MAPK1, NFKB1

Caption: Putative signalling model for leptin-induced human myometrial cell proliferation. Leptin 6.25 ng·mL−1 is able to induce human myometrial cell proliferation via activation of the ERK1/2 signalling pathway, in an leptin receptor (OB-R)-dependent manner. At 25 ng·mL−1, leptin is able to bind both the IL-6 and leptin receptors. Leptin 25 ng·mL−1 induces the pro-inflammatory NF-κB pathway, which is supposed to inhibit leptin receptor signalling and thus to inhibit proliferation. Leptin 50 ng·mL−1 is able to induce the anti-proliferative NF-κB signalling pathway and the pro-proliferative STAT3/ERK1/2 pathway, in an IL-6 receptor-dependent manner, resulting in the proliferation of human myometrial cells.
Paper: Dose-dependent biphasic leptin-induced proliferation is caused by non-specific IL-6/NF-κB pathway activation in human myometrial cells. Marina Barrichon, et al. Br J Pharmacol. 2015 Jun;172(12):2974-2990. PMC4459017, Figure 9
Pathway figure: Putative signalling model for leptin-induced human myometrial cell proliferation
